MNXR169176: reaction in the MetaNetX namespace

Reaction: CMP + a ganglioside GD1a + H(+) = CMP-N-acetyl-beta-neuraminate + a ganglioside GM1
Mass and charge balanced.

The same reaction in each source database:
- Rhea 48260: a ganglioside GM1 + CMP-N-acetyl-beta-neuraminate = a ganglioside GD1a + CMP + H(+)
